INPP5E (Homo sapiens): relations recorded in Comparative Toxicogenomics Database
This database curates links between chemicals and genes. Its gene-to-gene pairs are inferred by rule, often only because both genes are linked to the same chemical, so the cited papers may not show a direct effect.

INPP5E has its expression controlled by TP53 [PMID 15016801].
INPP5E is affected by 2-methylcholine [PMID 21179406]; 5-fluorouracil; CGP 52608 [PMID 28238834]; Resveratrol [PMID 23557933]; benzo[a]pyrene [PMID 27901495]; bisphenol A [PMID 31601247]; butanal [PMID 26079696]; cisplatin [PMID 27594783]; cobalt dichloride [PMID 19376846]; diazinon [PMID 22964155]; dicrotophos [PMID 28302478]; doxorubicin [PMID 26873546, 29803840]; fulvestrant [PMID 31601247]; sulindac [PMID 11906190]; sunitinib [PMID 31533062]; valproic acid [PMID 29154799].
INPP5E is in a complex with RORA.